A human disease entry

## Genes
- ATAD3A (ATPase family AAA domain containing 3A)

This disease is Harel-Yoon syndrome.
KEGG disease H02448
Category: Nervous system disease

Harel-Yoon syndrome (HAYOS) is a neurological syndrome characterized by global developmental delay, hypotonia, optic atrophy, axonal neuropathy, and hypertrophic cardiomyopathy. It has been reported that HAYOS is caused by mutations in ATAD3A, encoding a mitochondrial membrane protein. ATAD3A is implicated in mitochondrial dynamics, nucleoid organization, protein translation, cell growth, and cholesterol metabolism.

## Classification
- Human diseases in ICD-11 classification > 08 Diseases of the nervous system > Diseases of neuromuscular junction or muscle > Primary disorders of muscles > 8C73  Mitochondrial myopathies

## Cross-references
- ICD-11: 8C73.Y
- OMIM: 617183

## References
- Harel T et al. Recurrent De Novo and Biallelic Variation of ATAD3A, Encoding a Mitochondrial Membrane Protein, Results in Distinct Neurological Syndromes. Am J Hum Genet 99:831-845 (2016) doi:10.1016/j.ajhg.2016.08.007
